Pathway figure: Schematic representation of carotenoid biosynthesis in plants
Paper: Molecular Cloning and Characterization of Carotenoid Pathway Genes and Carotenoid Content in Ixeris dentata var. albiflora. Chinreddy Subramanyam Reddy, et al. Molecules. 2017 Sep;22(9):1449. PMC6151524, Scheme 1
Text mining of the figure suggests these Homo sapiens genes: SLC26A4

Caption: Schematic representation of carotenoid biosynthesis in plants. Carotenoids and their biosynthetic enzymes were analyzed in this study and the analyzed contents were indicated with black boxes. The scheme was generated based on the published literature.
